Organism: Homo sapiens

Regulation collected from pathway and interaction resources:
E2F1 (Transcription factor E2F1) represses transcription of [this gene product] [TransmiR; PMID 28146423]
TP53 (Cellular tumor antigen p53) induces transcription of [this gene product] [TransmiR; PMID 22262409]

Target: hsa-miR-519d-5p
Identifier: MIMAT0026610